MIBiG BGC0001792: surugamide A, surugamide D

Organism: Streptomyces albidoflavus (NCBI taxon 1886)
Biosynthetic class: NRPS, Type I
Locus: CP004370.1, positions 3888752-3971215
Annotation: completeness unknown, quality questionable.

Compounds
- surugamide A: C48H81N9O8, 911.6208 Da; SMILES CC[C@H](C)[C@@H]1NC(=O)[C@@H](CC(C)C)NC(=O)[C@@H](CC2=CC=CC=C2)NC(=O)[C@@H](NC(=O)[C@H](CCCCN)NC(=O)[C@H](NC(=O)[C@@H](NC(=O)[C@@H](C)NC1=O)[C@@H](C)CC)[C@H](C)CC)[C@@H](C)CC; bioactivity: antifungal; database ids npatlas:NPA05450
- surugamide D: C47H79N9O8, 897.6052 Da; SMILES CC[C@H](C)[C@@H]1NC(=O)[C@@H](CC(C)C)NC(=O)[C@@H](CC2=CC=CC=C2)NC(=O)[C@@H](NC(=O)[C@H](CCCCN)NC(=O)[C@H](NC(=O)[C@@H](NC(=O)[C@@H](C)NC1=O)C(C)C)[C@H](C)CC)[C@@H](C)CC; bioactivity: antifungal; database ids npatlas:NPA04501

Genes, in cluster order
- XNR_3438 (AGI89780.1; 236 aa, + strand): ABC transporter permease. predicted role: transport
- XNR_3439 (AGI89781.1; 253 aa, + strand): ABC transporter permease. predicted role: transport
- XNR_3440 (AGI89782.1; 329 aa, + strand): Amino acid ABC transporter amino acid-binding protein
- XNR_3441 (AGI89783.1; 406 aa, + strand): Secreted protein
- XNR_3442 (AGI89784.1; 524 aa, + strand): major facilitator superfamily permease. predicted role: transport
- XNR_3443 (AGI89785.1; 102 aa, + strand): Hypothetical protein
- XNR_3444 (AGI89786.1; 203 aa, + strand): TetR family transcriptional regulator. predicted role: regulatory
- XNR_3445 (AGI89787.1; 448 aa, + strand): Drug resistance transporter EmrB/QacA subfamily protein. predicted role: transport
- XNR_3446 (AGI89788.1; 4114 aa, - strand): Nonribosomal peptide synthetase. predicted role: biosynthetic; domain order Condensation_LCL - AMP-binding - PCP - Condensation_LCL - AMP-binding - PCP - Epimerization - TIGR01720 - Condensation_DCL - AMP-binding - PCP - Epimerization - TIGR01720
- XNR_3447 (AGI89789.1; 7691 aa, - strand): Nonribosomal peptide synthetase. predicted role: biosynthetic; domain order Condensation_LCL - AMP-binding - PCP - Condensation_LCL - AMP-binding - PCP - Epimerization - TIGR01720 - Condensation_DCL - AMP-binding - PCP - Condensation_LCL - AMP-binding - PCP - Epimerization - TIGR01720 - Condensation_DCL - AMP-binding - PCP - Condensation_LCL - AMP-binding - PCP - Epimerization - TIGR01720
- XNR_3448 (AGI89790.1; 4265 aa, - strand): ATP-dependent valine adenylase. predicted role: biosynthetic; domain order AMP-binding - PCP - Condensation_LCL - AMP-binding - PCP - Epimerization - TIGR01720 - Condensation_DCL - AMP-binding - PCP - Condensation_LCL - AMP-binding - PCP
- XNR_3449 (AGI89791.1; 5733 aa, - strand): Nonribosomal peptide synthetase. predicted role: biosynthetic; domain order AMP-binding - PCP - Condensation_LCL - AMP-binding - PCP - Epimerization - TIGR01720 - Condensation_DCL - AMP-binding - PCP - Condensation_LCL - AMP-binding - PCP - Epimerization - TIGR01720 - Condensation_DCL - AMP-binding - PCP
- XNR_3450 (AGI89792.1; 451 aa, - strand): Alpha/beta hydrolase MppK. predicted role: biosynthetic, additional
- XNR_3451 (AGI89793.1; 365 aa, - strand): putative membrane protein
- XNR_3452 (AGI89794.1; 138 aa, - strand): Transcriptional regulator, GntR family. predicted role: regulatory
- XNR_3453 (AGI89795.1; 123 aa, + strand): Hypothetical protein
- XNR_3454 (AGI89796.1; 313 aa, + strand): ABC transporter ATP-binding protein. predicted role: transport
- XNR_3455 (AGI89797.1; 265 aa, + strand): ABC transport system membrane protein
- XNR_3456 (AGI89798.1; 85 aa, - strand): MbtH domain-containing protein. predicted role: biosynthetic, additional
- XNR_3457 (AGI89799.1; 269 aa, - strand): LipE. predicted role: biosynthetic, additional; domains PF00561, Abhydrolase_6
- XNR_3458 (AGI89800.1; 475 aa, - strand): Succinate-semialdehyde dehydrogenase. predicted role: biosynthetic, additional; domains Aldedh

Assembly line
Modules named Unk have no recorded position, so they may be out of order or listed twice.
Module Unk01 on XNR_3446 (NRPS type1): adenylation selecting isoleucine, valine [Structure-based inference; Sequence-based prediction]
Module Unk02 on XNR_3446 (NRPS type1): adenylation selecting phenylalanine [Structure-based inference; Sequence-based prediction]
Module Unk03 on XNR_3446 (NRPS type1): adenylation selecting leucine [Structure-based inference; Sequence-based prediction]
Module Unk04 on XNR_3447 (NRPS type1): adenylation selecting isoleucine [Structure-based inference; Sequence-based prediction]
Module Unk05 on XNR_3447 (NRPS type1): adenylation selecting leucine [Structure-based inference; Sequence-based prediction]
Module Unk06 on XNR_3447 (NRPS type1): adenylation selecting valine [Structure-based inference; Sequence-based prediction]
Module Unk07 on XNR_3447 (NRPS type1): adenylation selecting alanine [Structure-based inference; Sequence-based prediction]
Module Unk08 on XNR_3447 (NRPS type1): adenylation selecting valine [Structure-based inference; Sequence-based prediction]
Module Unk09 on XNR_3447 (NRPS type1): adenylation selecting alanine [Structure-based inference; Sequence-based prediction]
Module Unk10 on XNR_3448 (NRPS type1): adenylation selecting tryptophan [Structure-based inference; Sequence-based prediction]
Module Unk11 on XNR_3448 (NRPS type1): adenylation selecting leucine [Structure-based inference; Sequence-based prediction]
Module Unk12 on XNR_3448 (NRPS type1): adenylation selecting valine [Structure-based inference; Sequence-based prediction]
Module Unk13 on XNR_3448 (NRPS type1): adenylation selecting threonine [Structure-based inference; Sequence-based prediction]
Module Unk14 on XNR_3449 (NRPS type1): adenylation selecting isoleucine, valine [Structure-based inference; Sequence-based prediction]
Module Unk15 on XNR_3449 (NRPS type1): adenylation selecting alanine [Structure-based inference; Sequence-based prediction]
Module Unk16 on XNR_3449 (NRPS type1): adenylation selecting isoleucine, valine [Structure-based inference; Sequence-based prediction]
Module Unk17 on XNR_3449 (NRPS type1): adenylation selecting allo-isoleucine, valine [Structure-based inference; Sequence-based prediction]
Module Unk18 on XNR_3449 (NRPS type1): adenylation selecting lysine [Structure-based inference; Sequence-based prediction]

References: PMID 28590725